CARM1
Mus musculus, iPTMnet

Note: the organism is that of the substrates

Substrates (methylation sites) (5):
- Cebpb (CCAAT/enhancer binding protein beta): R3 (UniProt); PMID 20111005
- Elavl1 (ELAV like RNA binding protein 1): R217 (UniProt); PMID 12237300
- H3-3a: R18 (UniProt); PMID 11751582
- H3c1 (H3 clustered histone 1): R18 (UniProt); PMID 11747826
- H3c2 (H3 clustered histone 2): R18 (UniProt); PMID 11751582
